MNXR164431: reaction in the MetaNetX namespace

Reaction: an omega-hydroxy medium-chain fatty acid (MNXM1134607) + an oxidized flavin (MNXM729100) + H2O (WATER) = a medium-chain fatty acid (MNXM61283) + a reduced flavin (MNXM728238) + O2 (MNXM735438)
Not balanced or not checked.
Compounds:
- an omega-hydroxy medium-chain fatty acid (MNXM1134607; metacycM:Omega-Hydroxy-Medium-Chain-Fatty-Acid), C2H3O3*, charge -1, SMILES O=C([O-])[*]CO
- an oxidized flavin (MNXM729100; chebi:60531), C12H8N4O2*, charge -1, SMILES [*]N1C2=CC(C)=C(C)C=C2N=C2C(=O)[N-]C(=O)N=C21
- H2O (WATER; mnx:WATER), H2O, charge 0, SMILES [H]O[H]
- a medium-chain fatty acid (MNXM61283; chebi:59558), CO2*, charge -1, SMILES [*]C(=O)[O-]
- a reduced flavin (MNXM728238; chebi:62787), C12H11N4O2*, charge 0, SMILES [*]N1C2=CC(C)=C(C)C=C2NC2=C1NC(=O)NC2=O
- O2 (MNXM735438; chebi:15379), O2, charge 0, SMILES O=O
EC numbers: 1.14.14.M34

The same reaction in each source database:
- MetaCyc RXN-19719: a medium chain fatty acid + dioxygen + a reduced [NADPH-hemoprotein reductase] => an omega-hydroxy medium-chain fatty acid + an oxidized [NADPH-hemoprotein reductase] + H2O
